Organism: Pyrococcus horikoshii (strain ATCC 700860 / DSM 12428 / JCM 9974 / NBRC 100139 / OT-3)

Member: Exo-beta-D-glucosaminidase, gene glmA (PH0511), UniProt O58247, EC 3.2.1.-
  beta-D-glucosaminyl-(1->4)-N-acetyl-D-glucosamine + H2O = D-glucosamine + N-acetyl-D-glucosamine [RHEA:62164] PMID:28130448
  Location: Cytoplasm
  Evidence for the pathway: experimental (PMID:16912928)

Pathway: chitin degradation (glycan degradation) in Pyrococcus horikoshii (strain ATCC 700860 / DSM 12428 / JCM 9974 / NBRC 100139 / OT-3).
